isopotential.ode (SBML model, repository matthiaskoenig/sbmlutils)

XPP model
This model was converted from XPP ode format to SBML using sbmlutils-0.1.5a6.
# successor of model-fk-sk-na_7-1.ode, with changes: # * new fast K model with 2 tauh # * new slow K model with p=4 # # conductances in nS # currents in pA # Voltages in mV # time in ms # capacitances in pF
#dV/dt=-1/c*(gKs*mKs^4*(V-EK) + gKf*mKf^4*(fh*hKf+(1-fh)*hKf2)*(V-EK) + gNa*mNa^3*hNa*(V-ENa) + gleak*(V-Eleak)-I)
dV/dt=-1/c*(Iks+Ikf+Ina+Inap+gleak*(V-Eleak)-I)
#slow K # orig = 5.1 par gKs=50 par EK=-80 minfKs(V) = 1/(1+exp((V+12.85)/(-19.91))) mtauKs(V) = 2.03 + 1.96 /(1+exp((V-29.83)/3.32)) dmKs/dt=(minfKs(V)-mKs)/mtauKs(V) Iks=gKs*mKs^4*(V-EK) aux Iks=Iks
#fast K with 2 inactivation time constants dmKf/dt=(minfKf(V)-mKf)/mtauKf(V) dhKf/dt=(hinfK(V)-hKf)/htauK(V) dhKf2/dt=(hinfK2(V)-hKf)/116 Ikf=gKf*mKf^4*(fh*hKf + (1-fh)*hKf2)*(V-EK) par gKf=24.1 par fh=.95 minfKf(V) = 1/(1+exp((V+17.55)/(-7.27))) mtauKf(V) = 1.94+2.66/(1+exp((V-8.12)/7.96)) hinfK(V) = 1/(1+exp((V+45)/6)) htauK(V) = 1.79+515.8/(1+exp((V+147.4)/(28.66))) # mistake; should be hinfK == hinfK2 hinfK2(V) = 1/(1+exp((V+44.2)/1.5)) aux Ikf=Ikf
#na # from O'Dowd and Aldrich (1988) dmNa/dt=(minfNa(V)-mNa)/mtauNa(V) dhNa/dt=(hinfNa(V)-hNa)/htauNa(V) Ina=gNa*mNa^3*hNa*(V-ENa) par ENa=45 # gNa reported as 500 pS/pF, multiply with C=20 pF par gNa=100 minfNa(V) = 1/(1+exp((V+29.13)/(-8.922))) mtauNa(V) = 3.861-3.434/(1+exp((V+51.35)/(-5.98))) hinfNa(V) = 1/(1+exp((V+40)/6.048)) htauNa(V) = 2.834-2.371/(1+exp((V+21.9)/(-2.641))) aux Ina=Ina
# NaP from DmNav10 of WHL oocyte #1 dmNaP/dt=(minfNaP(V)-mNaP)/mtauNaP(V) Inap=gNaP*mNaP*(V-ENa) par gNaP=.8 minfNap(V) = 1/(1+exp((V+48.77)/(-3.68))) mtauNap(V) = 1 aux Inap=Inap
global 1 t {I=Ihold} global 1 t-10 {I=Ipulse} global 1 t-510 {I=Ihold}
# initial conditions for settled at I=-12 # easiest way is to get this is to save "info" from File menu init V=-54.56137733296305, MKS=0.1095841015345856, MKF=0.006114411948700807, HKF=0.831116786237579, HKF2=6.331878827270821, MNA=0.05466001581199555, HNA=0.9174076713170543, MNAP=0.1716833324516358
@ total=530,bounds=10000000000,meth=euler,dt=.001, nout=100, maxstor=10000000
par I=0 c=4 Ipulse=0 Ihold=-12 par gleak=6.8 eleak=-55 done
This file has been produced by sbmlutils.
Copyright © 2017 Matthias Koenig
Redistribution and use of any part of this model, with or without modification, are permitted provided that the following conditions are met:
Redistributions of this SBML file must retain the above copyright notice, this list of conditions and the following disclaimer.
Redistributions in a different form must reproduce the above copyright notice, this list of conditions and the following disclaimer in the documentation and/or other materials provided with the distribution.


Rules and equations
- d(v)/dt = (-1) / c * (iks + ikf + ina + inap + gleak * (v - eleak) - i)
- d(mks)/dt = (minfks(v) - mks) / mtauks(v)
- d(mkf)/dt = (minfkf(v) - mkf) / mtaukf(v)
- d(hkf)/dt = (hinfk(v) - hkf) / htauk(v)
- d(hkf2)/dt = (hinfk2(v) - hkf) / 116
- d(mna)/dt = (minfna(v) - mna) / mtauna(v)
- d(hna)/dt = (hinfna(v) - hna) / htauna(v)
- d(mnap)/dt = (minfnap(v) - mnap) / mtaunap(v)
- iks = gks * mks^4 * (v - ek)
- ikf = gkf * mkf^4 * (fh * hkf + (1 - fh) * hkf2) * (v - ek)
- ina = gna * mna^3 * hna * (v - ena)
- inap = gnap * mnap * (v - ena)
- t = time

Functions
- max(x, y) = {x if x > y; otherwise y}
- min(x, y) = {x if x < y; otherwise y}
- heav(x) = {0 if x < 0; 0.5 if x = 0; 1 if x > 0; otherwise 0}
- mod(x, y) = {x - y * ceiling(x / y) if x < 0 xor y < 0; otherwise x - y * floor(x / y)}
- minfks(v) = 1 / (1 + exp((v + 12.85) / (-19.91)))
- mtauks(v) = 2.03 + 1.96 / (1 + exp((v - 29.83) / 3.32))
- minfkf(v) = 1 / (1 + exp((v + 17.55) / (-7.27)))
- mtaukf(v) = 1.94 + 2.66 / (1 + exp((v - 8.12) / 7.96))
- hinfk(v) = 1 / (1 + exp((v + 45) / 6))
- htauk(v) = 1.79 + 515.8 / (1 + exp((v + 147.4) / 28.66))
- hinfk2(v) = 1 / (1 + exp((v + 44.2) / 1.5))
- minfna(v) = 1 / (1 + exp((v + 29.13) / (-8.922)))
- mtauna(v) = 3.861 - 3.434 / (1 + exp((v + 51.35) / (-5.98)))
- hinfna(v) = 1 / (1 + exp((v + 40) / 6.048))
- htauna(v) = 2.834 - 2.371 / (1 + exp((v + 21.9) / (-2.641)))
- minfnap(v) = 1 / (1 + exp((v + 48.77) / (-3.68)))
- mtaunap(v) = 1

Parameters
gks (gks = 50) = 50; ek (ek = -80) = -80; gkf (gkf = 24.1) = 24.1; fh (fh = .95) = 0.95; ena (ena = 45) = 45; gna (gna = 100) = 100; gnap (gnap = .8) = 0.8; v (v = -54.56137733296305) = -54.5614; mks (mks = 0.1095841015345856) = 0.109584; mkf (mkf = 0.006114411948700807) = 0.00611441; hkf (hkf = 0.831116786237579) = 0.831117; hkf2 (hkf2 = 6.331878827270821) = 6.33188
mna (mna = 0.05466001581199555) = 0.05466; hna (hna = 0.9174076713170543) = 0.917408; mnap (mnap = 0.1716833324516358) = 0.171683; i (i = 0) = 0; c (c = 4) = 4; ipulse (ipulse = 0) = 0; ihold (ihold = -12) = -12; gleak (gleak = 6.8) = 6.8; eleak (eleak = -55) = -55

Events
- e0: when t >= 0, set i = ihold
- e1: when t - 10 >= 0, set i = ipulse
- e2: when t - 510 >= 0, set i = ihold